microRNA: hsa-miR-4709-3p
Species: Homo sapiens
Database: miRTarBase
Content: experimentally tested microRNA to target interactions; genes are those of the organism named

Weak evidence from HITS-CLIP, PMID 19536157 (5):
ABAT, ANK1, APP, DNAJC11, TMEM72

Weak evidence from HITS-CLIP, PMID 23313552 (2):
- CBFA2T3 (CBFA2/RUNX1 partner transcriptional co-repressor 3)
- SELENOI (selenoprotein I)

Weak evidence from HITS-CLIP, PMID 23824327 (8):
GRID1, DRC5, ALDH18A1, FOXP4, ZSCAN2, CGGBP1, AP1M1, BBS9

Weak evidence from HITS-CLIP, PMID 27418678 (1):
- LPP (LIM domain containing preferred translocation partner in lipoma)

Weak evidence from PAR-CLIP, HITS-CLIP, PMID 21572407 (1):
ITGA8

Weak evidence from PAR-CLIP, PMID 20371350 (9):
DDX20, HNRNPA2B1, ID4, JADE3, KLHL15, PLXNA4, PRKAG1, ZNF239, ZNF425

Weak evidence from PAR-CLIP, PMID 21572407 (9):
- ZNF598 (zinc finger protein 598, E3 ubiquitin ligase)
- ZNF526 (zinc finger protein 526)
- SCAMP2 (secretory carrier membrane protein 2)
- PLAG1 (PLAG1 zinc finger)
- PNN (pinin, desmosome associated protein)
- LMNB1 (lamin B1)
- CCND1 (cyclin D1)
- SRSF1 (serine and arginine rich splicing factor 1)
- DR1 (down-regulator of transcription 1)

Weak evidence from PAR-CLIP, PMID 22012620 (2):
CNNM2, POLE3

Weak evidence from PAR-CLIP, PMID 22100165 (31):
- ADH5 (alcohol dehydrogenase 5 (class III), chi polypeptide)
- AGPS (alkylglycerone phosphate synthase)
- AKAP11 (A-kinase anchoring protein 11)
- CASP5 (caspase 5)
- CCND2 (cyclin D2)
- CERKL (CERK like autophagy regulator)
- DNAJC10 (DnaJ heat shock protein family (Hsp40) member C10)
- DNAJC5G (DnaJ heat shock protein family (Hsp40) member C5 gamma)
- FEM1C (fem-1 homolog C)
- GOLGA6L10 (golgin A6 family like 10)
- GOLGA6L4 (golgin A6 family like 4)
- KLF17 (KLF transcription factor 17)
- KLHL20 (kelch like family member 20)
- LHFPL3 (LHFPL tetraspan subfamily member 3)
- LIPC (lipase C, hepatic type)
- MAP3K7 (mitogen-activated protein kinase kinase kinase 7)
- MCTS1 (MCTS1 re-initiation and release factor)
- MIR9-1HG (MIR9-1 host gene)
- NDNF (neuron derived neurotrophic factor)
- NEK7 (NIMA related kinase 7)
- PHEX (phosphate regulating endopeptidase X-linked)
- PLCB3 (phospholipase C beta 3)
- PSMA5 (proteasome 20S subunit alpha 5)
- RAB11FIP2 (RAB11 family interacting protein 2)
- RCC2 (regulator of chromosome condensation 2)
- SEMA5A (semaphorin 5A)
- STOX2 (storkhead box 2)
- STRIP2 (striatin interacting protein 2)
- TMPRSS4 (transmembrane serine protease 4)
- TNFAIP3 (TNF alpha induced protein 3)
- TSR1 (TSR1 ribosome maturation factor)

Weak evidence from PAR-CLIP, PMID 22291592 (5):
- WRN (WRN RecQ like helicase)
- PIK3C3 (phosphatidylinositol 3-kinase catalytic subunit type 3)
- TMED7 (transmembrane p24 trafficking protein 7)
- COQ10B (coenzyme Q10B)
- STK4 (serine/threonine kinase 4)

Weak evidence from PAR-CLIP, PMID 23446348 (7):
- ACVR1B (activin A receptor type 1B)
- ARID3B (AT-rich interaction domain 3B)
- EIF4H (eukaryotic translation initiation factor 4H)
- PTCH2 (patched 2)
- SENP3 (SUMO specific peptidase 3)
- YTHDF3 (YTH N6-methyladenosine RNA binding protein F3)
- ZNF12 (zinc finger protein 12)

Weak evidence from PAR-CLIP, PMID 23592263 (27):
- KIAA1191 (KIAA1191)
- RAPGEF1 (Rap guanine nucleotide exchange factor 1)
- ANKRD33B (ankyrin repeat domain 33B)
- PLA2G2C (phospholipase A2 group IIC)
- ITPRIP (inositol 1,4,5-trisphosphate receptor interacting protein)
- EXT2 (exostosin glycosyltransferase 2)
- CHTF8 (chromosome transmission fidelity factor 8)
- SOCS1 (suppressor of cytokine signaling 1)
- ZNF460 (zinc finger protein 460)
- USP37 (ubiquitin specific peptidase 37)
- ZFP36L1 (ZFP36 like 1 zinc finger CCCH-type)
- ZNF138 (zinc finger protein 138)
- FBXL18 (F-box and leucine rich repeat protein 18)
- NHLRC3 (NHL repeat containing 3)
- SLC2A4 (solute carrier family 2 member 4)
- CYP11A1 (cytochrome P450 family 11 subfamily A member 1)
- CCDC43 (coiled-coil domain containing 43)
- CPS1 (carbamoyl-phosphate synthase 1)
- CNBP (CCHC-type zinc finger nucleic acid binding protein)
- PFAS (phosphoribosylformylglycinamidine synthase)
- ERH (ERH mRNA splicing and mitosis factor)
- DYRK3 (dual specificity tyrosine phosphorylation regulated kinase 3)
- HMGA1 (high mobility group AT-hook 1)
- MDM4 (MDM4 regulator of p53)
- DCAF8 (DDB1 and CUL4 associated factor 8)
- CTDSPL2 (CTD small phosphatase like 2)
- KRT80 (keratin 80)

Weak evidence from PAR-CLIP, PMID 24398324 (5):
- DCTN5 (dynactin subunit 5)
- ESR1 (estrogen receptor 1)
- HNRNPF (heterogeneous nuclear ribonucleoprotein F)
- MSANTD2 (Myb/SANT DNA binding domain containing 2)
- TXNIP (thioredoxin interacting protein)

Weak evidence from PAR-CLIP, PMID 26701625 (10):
BCL2L1 SETD7 ZFAND3 THSD4 CALM3 YARS1 INAFM1 MLF2 PHLDB2 CERS2

Weak evidence from PAR-CLIP, PMID 27292025 (4):
- LETM1 (leucine zipper and EF-hand containing transmembrane protein 1)
- ST8SIA3 (ST8 alpha-N-acetyl-neuraminide alpha-2,8-sialyltransferase 3)
- OTUD4 (OTU deubiquitinase 4)
- ATP6V1E1 (ATPase H+ transporting V1 subunit E1)
